MNXR123608: trans-delta2-cis,cis-delta9,27-C46:3-[acyl-carrier protein] reductase

Reaction: NADH (MNXM10) + a trans-delta2-cis,cis-delta9,27-C46:3-[acp] (MNXM13121) + H(+) (MNXM1) = a cis,cis-delta9,27-C46:2-[acp] (MNXM11063) + NAD(+) (MNXM8)
Mass and charge balanced.
EC numbers: 1.3.1.10 (enoyl-[acyl-carrier-protein] reductase (NADPH, Si-specific)); 1.3.1.118 (meromycolic acid enoyl-[acyl-carrier-protein] reductase)

The same reaction in each source database:
- MetaCyc RXN1G-686 (trans-delta2-cis,cis-delta9,27-C46:3-[acyl-carrier protein] reductase): a cis,cis-delta9,27-C46:2-[acp] + NAD+ <= a trans-delta2-cis,cis-delta9,27-C46:3-[acp] + NADH + H+
- ModelSEED rxn26693 (trans-delta2-cis,cis-delta9,27-C46:3-[acyl-carrier protein] reductase (NADPH, B-specific); RXN1G-686.c; trans-delta2-cis,cis-delta9,27-C46:3-[acyl-carrier protein] reductase): NADH + H+ + a trans-delta2-cis,cis-delta9,27-C46:3-[acp] = NAD + a cis,cis-delta9,27-C46:2-[acp]
- ModelSEED rxn38647 (trans-delta2-cis,cis-delta9,27-C46:3-[acyl-carrier protein] reductase (NADPH, B-specific); RXN1G-686.d; trans-delta2-cis,cis-delta9,27-C46:3-[acyl-carrier protein] reductase): NADH + H+ + a trans-delta2-cis,cis-delta9,27-C46:3-[acp] = NAD + a cis,cis-delta9,27-C46:2-[acp]
